M_R_Methylmalonate_semialdehyde (cpd16270) in ModelSEED biochemistry

formula C4H5O3, charge -1, mass 101.0; SMILES C[C@H](C=O)C(=O)[O-]; InChIKey VOKUMXABRRXHAR-GSVOUGTGSA-M

Synonyms: (R)-2-methyl-3-oxopropanoate; (R)-ch3-malonate-semialdehyde; (R)-methylmalonate-semialdehyde; (R)-methylmalonate semialdehyde; R-Methylmalonate-semialdehyde

MetaCyc CPD-12177; ChEBI 141212

Formed in:
- NAD + M_3_Hydroxy_isobutyrate <=> NADH + H+ + M_R_Methylmalonate_semialdehyde (rxn11393)
- NAD + (S)-3-Hydroxyisobutyrate <=> NADH + H+ + M_R_Methylmalonate_semialdehyde (rxn54191)
Consumed in:
- NAD + CoA + M_R_Methylmalonate_semialdehyde <=> NADH + CO2 + Propionyl-CoA (rxn11394)
- M_R_Methylmalonate_semialdehyde <=> (S)-Methylmalonate semialdehyde (rxn42938)